glutaric acid
Rattus norvegicus, Comparative Toxicogenomics Database, MeSH C035736

Effects on cell and tissue processes:
- Dizocilpine Maleate inhibits the reaction [glutaric acid results in increased cell death], in Hippocampus, Cells, Cultured (PMID 10759157)
- glutaric acid results in increased cell death, in Hippocampus, Cells, Cultured (PMID 10759157)
- ifenprodil inhibits the reaction [glutaric acid results in increased cell death], in Hippocampus, Cells, Cultured (PMID 10759157)
- glutaric acid results in decreased cell population proliferation, in Hippocampus, Cells, Cultured (PMID 10759157)
- [Cisplatin affects organic acid metabolic process] which results in decreased abundance of glutaric acid, in Serum (PMID 39182635)
- [furan affects regulation of cellular amino acid metabolic process] which results in increased abundance of glutaric acid, in Liver (PMID 27402187)
